# GRP-3
Organism: Arabidopsis thaliana

Receptors in cell-cell communication lists:
- KAPP (Protein phosphatase 2C 70): listed by PlantPhoneDB; from STRING; from IntAct; from BIOGRID
- WAK1 (Wall-associated receptor kinase 1): listed by PlantPhoneDB; from STRING; from IntAct; from BIOGRID; from interactome2.0
- WAK3 (Wall-associated receptor kinase 3): listed by PlantPhoneDB; from IntAct; from BIOGRID
- WAK5 (Wall-associated receptor kinase 5): listed by PlantPhoneDB; from IntAct; from BIOGRID